A compound

Properties
Formula: C48H70O6
Exact mass: 742.5172
Mol weight: 743.06

Reactions
Deoxymyxol <=> this compound (R07553)
this compound <=> (3R,2'S)-Myxol 2'-(2,4-di-O-methyl-alpha-L-fucoside) (R07554, EC 1.14.13.-)
gamma-Carotene <=> this compound (R07852)

Pathways
Carotenoid biosynthesis (map00906)

Classification
Lipids > PR  Prenol lipids > PR01 Isoprenoids > PR0107 C40 isoprenoids (tetraterpenes)

Name of this compound: (2'S)-Deoxymyxol 2'-(2,4-di-O-methyl-alpha-L-fucoside)
KEGG compound C15935

Cross-references
PubChem: 47205252
ChEBI: 80189
LIPIDMAPS: LMPR01070543
NIKKAJI: J2.797.013C
